RHEA:11060: isoleucine--tRNA ligase (part 1 of 2)

Enzyme classification: EC 6.1.1.5, isoleucine--tRNA ligase
Equation: tRNA(Ile) + L-isoleucine + ATP = L-isoleucyl-tRNA(Ile) + AMP + diphosphate
Left side:
- tRNA(Ile): GENERIC:9666; reactive part AMP 3'-end residue (CHEBI:78442)
- L-isoleucine [L-isoleucine zwitterion]: CHEBI:58045; formula C6H13NO2, charge 0; SMILES CC[C@H](C)[C@H]([NH3+])C(=O)[O-]
- ATP [ATP(4−)]: CHEBI:30616; formula C10H12N5O13P3, charge -4; SMILES Nc1ncnc2c1ncn2[C@@H]1O[C@H](COP(=O)([O-])OP(=O)([O-])OP(=O)([O-])[O-])[C@@H](O)[C@H]1O
Right side:
- L-isoleucyl-tRNA(Ile): GENERIC:9695; reactive part 3'-(L-isoleucyl)adenylyl group (CHEBI:78528)
- AMP [adenosine 5'-monophosphate(2−)]: CHEBI:456215; formula C10H12N5O7P, charge -2; SMILES Nc1ncnc2c1ncn2[C@@H]1O[C@H](COP(=O)([O-])[O-])[C@@H](O)[C@H]1O
- diphosphate [diphosphate(3−)]: CHEBI:33019; formula HO7P2, charge -3; SMILES O=P([O-])([O-])OP(=O)([O-])O
Reaction SMILES (left to right): *P(=O)([O-])OC[C@H]1O[C@@H](N2C=NC3=C(N)N=CN=C32)[C@H](O)[C@@H]1O.CC[C@H](C)[C@H]([NH3+])C(=O)[O-].NC1=NC=NC2=C1N=CN2[C@@H]1O[C@H](COP(=O)([O-])OP(=O)([O-])OP(=O)([O-])[O-])[C@@H](O)[C@H]1O>>*P(=O)([O-])OC[C@H]1O[C@@H](N2C=NC3=C(N)N=CN=C32)[C@H](O)[C@@H]1OC(=O)[C@@H]([NH3+])[C@@H](C)CC.NC1=NC=NC2=C1N=CN2[C@@H]1O[C@H](COP(=O)([O-])[O-])[C@@H](O)[C@H]1O.O=P([O-])([O-])OP(=O)([O-])O
Status: approved, chemically balanced.
Gene Ontology function: GO:0004822 isoleucine-tRNA ligase activity
Cross-references: EcoCyc ISOLEUCINE--TRNA-LIGASE-RXN; MetaCyc ISOLEUCINE--TRNA-LIGASE-RXN; KEGG R03656

Enzymes curated in Swiss-Prot (583 proteins, 567 organisms):
- Escherichia coli (strain K12): ileS, Isoleucine--tRNA ligase (P00956; experimental; PMID:3282306)
- Homo sapiens (Human): IARS1, Isoleucine--tRNA ligase, cytoplasmic (P41252; experimental; PMID:8052601); IARS2, Isoleucine--tRNA ligase, mitochondrial (Q9NSE4; physiological direction left-to-right; by similarity)
- Mus musculus (Mouse): Iars2, Isoleucine--tRNA ligase, mitochondrial (Q8BIJ6; physiological direction left-to-right; by similarity); Iars1, Isoleucine--tRNA ligase, cytoplasmic (Q8BU30; experimental; PMID:12060739)
- Mycobacterium tuberculosis (strain ATCC 25618 / H37Rv): ileS, Isoleucine--tRNA ligase (P9WFV3; experimental; PMID:8756461)
- Acaryochloris marina (strain MBIC 11017): ileS, Isoleucine--tRNA ligase (B0C872; by sequence model)
- Acholeplasma laidlawii (strain PG-8A): ileS, Isoleucine--tRNA ligase (A9NG38; by sequence model)
- Acinetobacter baylyi (strain ATCC 33305 / BD413 / ADP1): ileS, Isoleucine--tRNA ligase (Q6FG02; by sequence model)
- Actinobacillus pleuropneumoniae serotype 5b (strain L20): ileS, Isoleucine--tRNA ligase (A3MYB6; by sequence model)
- Actinobacillus pleuropneumoniae serotype 7 (strain AP76): ileS, Isoleucine--tRNA ligase (B3GZN4; by sequence model)
- Aeromonas hydrophila subsp. hydrophila (strain ATCC 7966 / DSM 30187 / BCRC 13018 / CCUG 14551 / JCM 1027 / KCTC 2358 / NCIMB 9240 / NCTC 8049): ileS, Isoleucine--tRNA ligase (A0KG39; by sequence model)
- Aeromonas salmonicida (strain A449): ileS, Isoleucine--tRNA ligase (A4SIX5; by sequence model)
- Aeropyrum pernix (strain ATCC 700893 / DSM 11879 / JCM 9820 / NBRC 100138 / K1): ileS, Isoleucine--tRNA ligase (Q9YF67; by sequence model)
- Agrobacterium fabrum (strain C58 / ATCC 33970) (Agrobacterium tumefaciens (strain C58)): ileS, Isoleucine--tRNA ligase (Q8UHJ6; by sequence model)
- Alcanivorax borkumensis (strain ATCC 700651 / DSM 11573 / NCIMB 13689 / SK2): ileS, Isoleucine--tRNA ligase (Q0VSE1; by sequence model)
- Aliarcobacter butzleri (strain RM4018) (Arcobacter butzleri): ileS, Isoleucine--tRNA ligase (A8ES62; by sequence model)
- Aliivibrio fischeri (strain ATCC 700601 / ES114) (Vibrio fischeri): ileS, Isoleucine--tRNA ligase (Q5E7N4; by sequence model)
- Aliivibrio fischeri (strain MJ11) (Vibrio fischeri): ileS, Isoleucine--tRNA ligase (B5FA60; by sequence model)
- Aliivibrio salmonicida (strain LFI1238) (Vibrio salmonicida (strain LFI1238)): ileS, Isoleucine--tRNA ligase (B6EMY6; by sequence model)
- Alkalilimnicola ehrlichii (strain ATCC BAA-1101 / DSM 17681 / MLHE-1): ileS, Isoleucine--tRNA ligase (Q0AAD1; by sequence model)
- Anaplasma marginale (strain St. Maries): ileS, Isoleucine--tRNA ligase (Q5PAL9; by sequence model)
- Antonospora locustae (Microsporidian parasite) (Nosema locustae): Isoleucine--tRNA ligase (Q27707)
- Aquifex aeolicus (strain VF5): ileS, Isoleucine--tRNA ligase (O66651; by sequence model)
- Aquifex pyrophilus: ileS, Isoleucine--tRNA ligase (P46207)
- Arabidopsis thaliana (Mouse-ear cress): At4g10320, Isoleucine--tRNA ligase, cytoplasmic (F4JLM5; curator inference); OVA2, Isoleucine--tRNA ligase, chloroplastic/mitochondrial (Q8RXK8; curator inference)
- Archaeoglobus fulgidus (strain ATCC 49558 / DSM 4304 / JCM 9628 / NBRC 100126 / VC-16): ileS, Isoleucine--tRNA ligase (O29622; by sequence model)
- Aromatoleum aromaticum (strain DSM 19018 / LMG 30748 / EbN1) (Azoarcus sp. (strain EbN1)): ileS, Isoleucine--tRNA ligase (Q5P221; by sequence model)
- Azoarcus olearius: ileS, Isoleucine--tRNA ligase (A1K4R7; by sequence model)
- Azotobacter vinelandii (strain DJ / ATCC BAA-1303): ileS, Isoleucine--tRNA ligase (C1DPH5; by sequence model)
- Bacillus anthracis: ileS2, Isoleucine--tRNA ligase 2 (Q81R75; by sequence model); ileS1, Isoleucine--tRNA ligase 1 (Q81WE4; by sequence model)
- Bacillus anthracis (strain A0248): ileS, Isoleucine--tRNA ligase (C3P665; by sequence model)
- Bacillus anthracis (strain CDC 684 / NRRL 3495): ileS, Isoleucine--tRNA ligase (C3L730; by sequence model)
- Bacillus cereus (strain 03BB102): ileS, Isoleucine--tRNA ligase (C1EPQ9; by sequence model)
- Bacillus cereus (strain AH187): ileS, Isoleucine--tRNA ligase (B7HLM9; by sequence model)
- Bacillus cereus (strain AH820): ileS, Isoleucine--tRNA ligase (B7JJY2; by sequence model)
- Bacillus cereus (strain ATCC 10987 / NRS 248): ileS1, Isoleucine--tRNA ligase 1 (Q732H4; by sequence model); ileS2, Isoleucine--tRNA ligase 2 (Q739A1; by sequence model)
- Bacillus cereus (strain ATCC 14579 / DSM 31 / CCUG 7414 / JCM 2152 / NBRC 15305 / NCIMB 9373 / NCTC 2599 / NRRL B-3711): ileS1, Isoleucine--tRNA ligase 1 (Q819R4; by sequence model); ileS2, Isoleucine--tRNA ligase 2 (Q81E30; by sequence model)
- Bacillus cereus (strain B4264): ileS, Isoleucine--tRNA ligase (B7H6N1; by sequence model)
- Bacillus cereus (strain G9842): ileS, Isoleucine--tRNA ligase (B7IUQ5; by sequence model)
- Bacillus cereus (strain Q1): ileS, Isoleucine--tRNA ligase (B9IVX2; by sequence model)
- Bacillus cereus (strain ZK / E33L): ileS1, Isoleucine--tRNA ligase 1 (Q636D1; by sequence model); ileS2, Isoleucine--tRNA ligase 2 (Q63BZ8; by sequence model)
- Bacillus cytotoxicus (strain DSM 22905 / CIP 110041 / 391-98 / NVH 391-98): ileS, Isoleucine--tRNA ligase (A7GRM0; by sequence model)
- Bacillus licheniformis (strain ATCC 14580 / DSM 13 / JCM 2505 / CCUG 7422 / NBRC 12200 / NCIMB 9375 / NCTC 10341 / NRRL NRS-1264 / Gibson 46): ileS, Isoleucine--tRNA ligase (Q65JV7; by sequence model)
- Bacillus mycoides (strain KBAB4) (Bacillus weihenstephanensis): ileS, Isoleucine--tRNA ligase (A9VTD5; by sequence model)
- Bacillus subtilis (strain 168): ileS, Isoleucine--tRNA ligase (Q45477; by sequence model)
- Bacillus thuringiensis (strain Al Hakam): ileS, Isoleucine--tRNA ligase (A0RDG3; by sequence model)
- Bacillus thuringiensis subsp. konkukian (strain 97-27): ileS1, Isoleucine--tRNA ligase 1 (Q6HER9; by sequence model); ileS2, Isoleucine--tRNA ligase 2 (Q6HJF2; by sequence model)
- Bacteroides fragilis (strain ATCC 25285 / DSM 2151 / CCUG 4856 / JCM 11019 / LMG 10263 / NCTC 9343 / Onslow / VPI 2553 / EN-2): ileS, Isoleucine--tRNA ligase (Q5LCU8; by sequence model)
- Bacteroides fragilis (strain YCH46): ileS, Isoleucine--tRNA ligase (Q64U07; by sequence model)
- Bacteroides thetaiotaomicron (strain ATCC 29148 / DSM 2079 / JCM 5827 / CCUG 10774 / NCTC 10582 / VPI-5482 / E50): ileS, Isoleucine--tRNA ligase (Q8A9K9; by sequence model)
- Badhamia polycephala (Many-headed slime mold) (Physarum polycephalum): Putative isoleucine--tRNA ligase (P84178)
- Bartonella henselae (strain ATCC 49882 / DSM 28221 / CCUG 30454 / Houston 1) (Rochalimaea henselae): ileS, Isoleucine--tRNA ligase (Q6G4S5; by sequence model)
- Bartonella quintana (strain Toulouse) (Rochalimaea quintana): ileS, Isoleucine--tRNA ligase (Q6G0K6; by sequence model)
- Baumannia cicadellinicola subsp. Homalodisca coagulata: ileS, Isoleucine--tRNA ligase (Q1LSS9; by sequence model)
- Bdellovibrio bacteriovorus (strain ATCC 15356 / DSM 50701 / NCIMB 9529 / HD100): ileS, Isoleucine--tRNA ligase (Q6MKX0; by sequence model)
- Bifidobacterium longum (strain NCC 2705): ileS, Isoleucine--tRNA ligase (Q8G3I2; by sequence model)
- Blochmanniella floridana: ileS, Isoleucine--tRNA ligase (Q7VQL0; by sequence model)
- Blochmanniella pennsylvanica (strain BPEN): ileS, Isoleucine--tRNA ligase (Q493S3; by sequence model)
- Bordetella avium (strain 197N): ileS, Isoleucine--tRNA ligase (Q2L2K5; by sequence model)
- Bordetella bronchiseptica (strain ATCC BAA-588 / NCTC 13252 / RB50) (Alcaligenes bronchisepticus): ileS, Isoleucine--tRNA ligase (Q7WKD5; by sequence model)
- Bordetella parapertussis (strain 12822 / ATCC BAA-587 / NCTC 13253): ileS, Isoleucine--tRNA ligase (Q7W8Z2; by sequence model)
- Bordetella pertussis (strain Tohama I / ATCC BAA-589 / NCTC 13251): ileS, Isoleucine--tRNA ligase (Q7VXK3; by sequence model)
- Bordetella petrii (strain ATCC BAA-461 / DSM 12804 / CCUG 43448 / CIP 107267 / Se-1111R): ileS, Isoleucine--tRNA ligase (A9IRC2; by sequence model)
- Borrelia duttonii (strain Ly): ileS, Isoleucine--tRNA ligase (B5RN32; by sequence model)
- Borrelia garinii subsp. bavariensis (strain ATCC BAA-2496 / DSM 23469 / PBi) (Borreliella bavariensis): ileS, Isoleucine--tRNA ligase (Q65ZU1; by sequence model)
- Borrelia hermsii (strain HS1 / DAH): ileS, Isoleucine--tRNA ligase (B2S1H8; by sequence model)
- Borrelia recurrentis (strain A1): ileS, Isoleucine--tRNA ligase (B5RQH0; by sequence model)
- Borrelia turicatae (strain 91E135): ileS, Isoleucine--tRNA ligase (A1R0Q9; by sequence model)
- Borreliella afzelii (strain PKo) (Borrelia afzelii): ileS, Isoleucine--tRNA ligase (Q0SM18; by sequence model)
- Borreliella burgdorferi (strain ATCC 35210 / DSM 4680 / CIP 102532 / B31) (Borrelia burgdorferi): ileS, Isoleucine--tRNA ligase (O51773; by sequence model)
- Borreliella burgdorferi (strain ZS7) (Borrelia burgdorferi): ileS, Isoleucine--tRNA ligase (B7J0S6; by sequence model)
- Brachyspira hyodysenteriae (strain ATCC 49526 / WA1): ileS, Isoleucine--tRNA ligase (C0R112; by sequence model)
- Bradyrhizobium diazoefficiens (strain JCM 10833 / BCRC 13528 / IAM 13628 / NBRC 14792 / USDA 110): ileS, Isoleucine--tRNA ligase (Q89DF8; by sequence model)
- Brevibacillus brevis (strain 47 / JCM 6285 / NBRC 100599): ileS, Isoleucine--tRNA ligase (C0ZG86; by sequence model)
- Brucella abortus (strain 2308): ileS, Isoleucine--tRNA ligase (P0C124; by sequence model)
- Brucella abortus biovar 1 (strain 9-941): ileS, Isoleucine--tRNA ligase (P0C123; by sequence model)
- Brucella melitensis biotype 1 (strain ATCC 23456 / CCUG 17765 / NCTC 10094 / 16M): ileS, Isoleucine--tRNA ligase (Q8YB57; by sequence model)
- Brucella suis biovar 1 (strain 1330): ileS, Isoleucine--tRNA ligase (Q8FX81; by sequence model)
- Buchnera aphidicola subsp. Acyrthosiphon pisum (strain 5A): ileS, Isoleucine--tRNA ligase (B8D8V0; by sequence model)
- Buchnera aphidicola subsp. Acyrthosiphon pisum (strain APS) (Acyrthosiphon pisum symbiotic bacterium): ileS, Isoleucine--tRNA ligase (P57249; by sequence model)
- Buchnera aphidicola subsp. Acyrthosiphon pisum (strain Tuc7): ileS, Isoleucine--tRNA ligase (B8D754; by sequence model)
- Buchnera aphidicola subsp. Baizongia pistaciae (strain Bp): ileS, Isoleucine--tRNA ligase (Q89AU9; by sequence model)
- Buchnera aphidicola subsp. Cinara cedri (strain Cc): ileS, Isoleucine--tRNA ligase (Q057X9; by sequence model)
- Buchnera aphidicola subsp. Schizaphis graminum (strain Sg): ileS, Isoleucine--tRNA ligase (Q8K9Z2; by sequence model)
- Burkholderia ambifaria (strain ATCC BAA-244 / DSM 16087 / CCUG 44356 / LMG 19182 / AMMD) (Burkholderia cepacia (strain AMMD)): ileS, Isoleucine--tRNA ligase (Q0BCK8; by sequence model)
- Burkholderia ambifaria (strain MC40-6): ileS, Isoleucine--tRNA ligase (B1YVA4; by sequence model)
- Burkholderia cenocepacia (strain ATCC BAA-245 / DSM 16553 / LMG 16656 / NCTC 13227 / J2315 / CF5610) (Burkholderia cepacia (strain J2315)): ileS, Isoleucine--tRNA ligase (B4E8Z7; by sequence model)
- Burkholderia cenocepacia (strain HI2424): ileS, Isoleucine--tRNA ligase (A0K9T5; by sequence model)
- Burkholderia lata (strain ATCC 17760 / DSM 23089 / LMG 22485 / NCIMB 9086 / R18194 / 383): ileS, Isoleucine--tRNA ligase (Q39DM8; by sequence model)
- Burkholderia mallei (strain ATCC 23344): ileS2, Isoleucine--tRNA ligase 2 (Q62CD5; by sequence model); ileS1, Isoleucine--tRNA ligase 1 (Q62HL4; by sequence model)
- Burkholderia multivorans (strain ATCC 17616 / 249): ileS, Isoleucine--tRNA ligase (A9AGN6; by sequence model)
- Burkholderia orbicola (strain AU 1054): ileS, Isoleucine--tRNA ligase (Q1BUA1; by sequence model)
- Burkholderia orbicola (strain MC0-3): ileS, Isoleucine--tRNA ligase (B1JXC3; by sequence model)
- Burkholderia pseudomallei (strain K96243): ileS2, Isoleucine--tRNA ligase 2 (Q63KP6; by sequence model); ileS1, Isoleucine--tRNA ligase 1 (Q63WI3; by sequence model)
- Burkholderia thailandensis (strain ATCC 700388 / DSM 13276 / CCUG 48851 / CIP 106301 / E264): ileS, Isoleucine--tRNA ligase (Q2T0H3; by sequence model)
- Burkholderia vietnamiensis (strain G4 / LMG 22486) (Burkholderia cepacia (strain R1808)): ileS, Isoleucine--tRNA ligase (A4JH32; by sequence model)
- Caenorhabditis elegans: iars-1, Isoleucine--tRNA ligase, cytoplasmic (Q21926)
- Caldanaerobacter subterraneus subsp. tengcongensis (strain DSM 15242 / JCM 11007 / NBRC 100824 / MB4) (Thermoanaerobacter tengcongensis): ileS, Isoleucine--tRNA ligase (Q8R9L3; by sequence model)
- Caldicellulosiruptor bescii (strain ATCC BAA-1888 / DSM 6725 / KCTC 15123 / Z-1320) (Anaerocellum thermophilum): ileS, Isoleucine--tRNA ligase (B9MRZ5; by sequence model)
- Caldicellulosiruptor saccharolyticus (strain ATCC 43494 / DSM 8903 / Tp8T 6331): ileS, Isoleucine--tRNA ligase (A4XKR2; by sequence model)
- Campylobacter concisus (strain 13826): ileS, Isoleucine--tRNA ligase (A8Z6P6; by sequence model)
- Campylobacter curvus (strain 525.92): ileS, Isoleucine--tRNA ligase (A7GX26; by sequence model)
- Campylobacter fetus subsp. fetus (strain 82-40): ileS, Isoleucine--tRNA ligase (A0RNK3; by sequence model)
- Campylobacter hominis (strain ATCC BAA-381 / DSM 21671 / CCUG 45161 / LMG 19568 / NCTC 13146 / CH001A): ileS, Isoleucine--tRNA ligase (A7I1S7; by sequence model)
- Campylobacter jejuni (strain RM1221): ileS, Isoleucine--tRNA ligase (Q5HU41; by sequence model)
- Campylobacter jejuni subsp. jejuni serotype O:2 (strain ATCC 700819 / NCTC 11168): ileS, Isoleucine--tRNA ligase (P41257; by sequence model)
- Campylobacter lari (strain RM2100 / D67 / ATCC BAA-1060): ileS, Isoleucine--tRNA ligase (B9KD44; by sequence model)
- Carboxydothermus hydrogenoformans (strain ATCC BAA-161 / DSM 6008 / Z-2901): ileS, Isoleucine--tRNA ligase (Q3AEP2; by sequence model)
- Caulobacter vibrioides (strain ATCC 19089 / CIP 103742 / CB 15) (Caulobacter crescentus): ileS, Isoleucine--tRNA ligase (Q9AAA5; by sequence model)
- Chlamydia abortus (strain DSM 27085 / S26/3) (Chlamydophila abortus): ileS, Isoleucine--tRNA ligase (Q5L5L0; by sequence model)
- Chlamydia caviae (strain ATCC VR-813 / DSM 19441 / 03DC25 / GPIC) (Chlamydophila caviae): ileS, Isoleucine--tRNA ligase (Q822L8; by sequence model)
- Chlamydia muridarum (strain MoPn / Nigg): ileS, Isoleucine--tRNA ligase (Q9PL20; by sequence model)
- Chlamydia pneumoniae (Chlamydophila pneumoniae): ileS, Isoleucine--tRNA ligase (Q9Z972; by sequence model)
- Chlamydia trachomatis serovar A (strain ATCC VR-571B / DSM 19440 / HAR-13): ileS, Isoleucine--tRNA ligase (Q3KN03; by sequence model)
- Chlamydia trachomatis serovar D (strain ATCC VR-885 / DSM 19411 / UW-3/Cx): ileS, Isoleucine--tRNA ligase (O84022; by sequence model)
- Chlamydia trachomatis serovar L2 (strain ATCC VR-902B / DSM 19102 / 434/Bu): ileS, Isoleucine--tRNA ligase (B0B9C6; by sequence model)
- Chlamydia trachomatis serovar L2b (strain UCH-1/proctitis): ileS, Isoleucine--tRNA ligase (B0BB05; by sequence model)
- Chlorobaculum tepidum (strain ATCC 49652 / DSM 12025 / NBRC 103806 / TLS) (Chlorobium tepidum): ileS, Isoleucine--tRNA ligase (Q8KFL5; by sequence model)
- Chromobacterium violaceum (strain ATCC 12472 / DSM 30191 / JCM 1249 / CCUG 213 / NBRC 12614 / NCIMB 9131 / NCTC 9757 / MK): ileS, Isoleucine--tRNA ligase (Q7NS57; by sequence model)
- Chromohalobacter israelensis (strain ATCC BAA-138 / DSM 3043 / CIP 106854 / NCIMB 13768 / 1H11) (Chromohalobacter salexigens): ileS, Isoleucine--tRNA ligase (Q1R0B5; by sequence model)
- Ciona intestinalis (Transparent sea squirt) (Ascidia intestinalis): Probable isoleucine--tRNA ligase, mitochondrial (Q94425)
- Citrobacter koseri (strain ATCC BAA-895 / CDC 4225-83 / SGSC4696): ileS, Isoleucine--tRNA ligase (A8ALT6; by sequence model)
- Clostridium acetobutylicum (strain ATCC 824 / DSM 792 / JCM 1419 / IAM 19013 / LMG 5710 / NBRC 13948 / NRRL B-527 / VKM B-1787 / 2291 / W): ileS, Isoleucine--tRNA ligase (Q97ES0; by sequence model)
- Clostridium kluyveri (strain ATCC 8527 / DSM 555 / NBRC 12016 / NCIMB 10680 / K1): ileS, Isoleucine--tRNA ligase (A5N3P1; by sequence model)
- Clostridium novyi (strain NT): ileS, Isoleucine--tRNA ligase (A0Q3B0; by sequence model)
- Clostridium perfringens (strain 13 / Type A): ileS, Isoleucine--tRNA ligase (Q8XHE4; by sequence model)
- Clostridium tetani (strain Massachusetts / E88): ileS, Isoleucine--tRNA ligase (Q899C3; by sequence model)
- Colwellia psychrerythraea (strain 34H / ATCC BAA-681) (Vibrio psychroerythus): ileS, Isoleucine--tRNA ligase (Q486U0; by sequence model)
- Corynebacterium diphtheriae (strain ATCC 700971 / NCTC 13129 / Biotype gravis): ileS, Isoleucine--tRNA ligase (Q6NGD7; by sequence model)
- Corynebacterium efficiens (strain DSM 44549 / YS-314 / AJ 12310 / JCM 11189 / NBRC 100395): ileS, Isoleucine--tRNA ligase (Q8FNV0; by sequence model)
- Corynebacterium glutamicum (strain ATCC 13032 / DSM 20300 / JCM 1318 / BCRC 11384 / CCUG 27702 / LMG 3730 / NBRC 12168 / NCIMB 10025 / NRRL B-2784 / 534): ileS, Isoleucine--tRNA ligase (Q8NNP0; by sequence model)
- Corynebacterium jeikeium (strain K411): ileS, Isoleucine--tRNA ligase (Q4JW85; by sequence model)
- Coxiella burnetii (strain CbuG_Q212) (Coxiella burnetii (strain Q212)): ileS, Isoleucine--tRNA ligase (B6J1S2; by sequence model)
- Coxiella burnetii (strain CbuK_Q154) (Coxiella burnetii (strain Q154)): ileS, Isoleucine--tRNA ligase (B6J9J5; by sequence model)
- Coxiella burnetii (strain Dugway 5J108-111): ileS, Isoleucine--tRNA ligase (A9KEI8; by sequence model)
- Coxiella burnetii (strain RSA 331 / Henzerling II): ileS, Isoleucine--tRNA ligase (A9NBM5; by sequence model)
- Coxiella burnetii (strain RSA 493 / Nine Mile phase I): ileS, Isoleucine--tRNA ligase (Q83EC9; by sequence model)
- Crocosphaera subtropica (strain ATCC 51142 / BH68) (Cyanothece sp. (strain ATCC 51142)): ileS, Isoleucine--tRNA ligase (B1WVA3; by sequence model)
- Cronobacter sakazakii (strain ATCC BAA-894) (Enterobacter sakazakii): ileS, Isoleucine--tRNA ligase (A7MIM3; by sequence model)
- Cupriavidus metallidurans (strain ATCC 43123 / DSM 2839 / NBRC 102507 / CH34) (Ralstonia metallidurans): ileS, Isoleucine--tRNA ligase (Q1LJB8; by sequence model)
- Cupriavidus necator (strain ATCC 17699 / DSM 428 / KCTC 22496 / NCIMB 10442 / H16 / Stanier 337) (Ralstonia eutropha): ileS, Isoleucine--tRNA ligase (Q0K7A0; by sequence model)
- Cupriavidus pinatubonensis (strain JMP 134 / LMG 1197) (Cupriavidus necator (strain JMP 134)): ileS, Isoleucine--tRNA ligase (Q46XM7; by sequence model)
- Cupriavidus taiwanensis (strain DSM 17343 / BCRC 17206 / CCUG 44338 / CIP 107171 / LMG 19424 / R1) (Ralstonia taiwanensis (strain LMG 19424)): ileS, Isoleucine--tRNA ligase (B3R6E8; by sequence model)
- Cutibacterium acnes (strain DSM 16379 / KPA171202) (Propionibacterium acnes): ileS, Isoleucine--tRNA ligase (Q6AB89; by sequence model)
- Cyanothece sp. (strain PCC 7425 / ATCC 29141): ileS, Isoleucine--tRNA ligase (B8HMX3; by sequence model)
- Cytophaga hutchinsonii (strain ATCC 33406 / DSM 1761 / CIP 103989 / NBRC 15051 / NCIMB 9469 / D465): ileS, Isoleucine--tRNA ligase (Q11NV4; by sequence model)
- Dechloromonas aromatica (strain RCB): ileS, Isoleucine--tRNA ligase (Q47BK5; by sequence model)
- Dehalococcoides mccartyi (strain ATCC BAA-2266 / KCTC 15142 / 195) (Dehalococcoides ethenogenes (strain 195)): ileS, Isoleucine--tRNA ligase (Q3Z7P5; by sequence model)
- Dehalococcoides mccartyi (strain CBDB1): ileS, Isoleucine--tRNA ligase (Q3ZY20; by sequence model)
- Deinococcus radiodurans (strain ATCC 13939 / DSM 20539 / JCM 16871 / CCUG 27074 / LMG 4051 / NBRC 15346 / NCIMB 9279 / VKM B-1422 / R1): ileS, Isoleucine--tRNA ligase (Q9RUP8; by sequence model)
- Desulfitobacterium hafniense (strain DSM 10664 / DCB-2): ileS, Isoleucine--tRNA ligase (B8FT35; by sequence model)
- Desulfitobacterium hafniense (strain Y51): ileS, Isoleucine--tRNA ligase (Q24TH1; by sequence model)
- Desulforamulus reducens (strain ATCC BAA-1160 / DSM 100696 / MI-1) (Desulfotomaculum reducens): ileS, Isoleucine--tRNA ligase (A4J2F4; by sequence model)
- Desulforudis audaxviator (strain MP104C): ileS, Isoleucine--tRNA ligase (B1I4A3; by sequence model)
- Desulfotalea psychrophila (strain LSv54 / DSM 12343): ileS, Isoleucine--tRNA ligase (Q6AK45; by sequence model)
- Desulfovibrio desulfuricans (strain ATCC 27774 / DSM 6949 / MB): ileS, Isoleucine--tRNA ligase (B8J3R3; by sequence model)
- Dichelobacter nodosus (strain VCS1703A): ileS, Isoleucine--tRNA ligase (A5EWT0; by sequence model)
- Dictyostelium discoideum (Social amoeba): mileS, Probable isoleucine--tRNA ligase, mitochondrial (Q54CE4); ileS, Probable isoleucine--tRNA ligase, cytoplasmic (Q54YD4)
- Ectopseudomonas mendocina (strain ymp) (Pseudomonas mendocina): ileS, Isoleucine--tRNA ligase (A4XQV5; by sequence model)
- Edwardsiella ictaluri (strain 93-146): ileS, Isoleucine--tRNA ligase (C5B7M4; by sequence model)
- Ehrlichia canis (strain Jake): ileS, Isoleucine--tRNA ligase (Q3YRX3; by sequence model)
- Ehrlichia ruminantium (strain Gardel): ileS, Isoleucine--tRNA ligase (Q5FH91; by sequence model)
- Ehrlichia ruminantium (strain Welgevonden): ileS, Isoleucine--tRNA ligase (Q5HB43; by sequence model)
- Encephalitozoon cuniculi (strain GB-M1) (Microsporidian parasite): ECU11_1100, Probable isoleucine--tRNA ligase, cytoplasmic (Q8SQV6)
- Enterococcus faecalis (strain ATCC 700802 / V583): ileS, Isoleucine--tRNA ligase (Q836V1; by sequence model)
- Enterocytozoon bieneusi (strain H348) (Microsporidian parasite): EBI_22873, Probable isoleucine--tRNA ligase, cytoplasmic (B7XK16)
- Erwinia tasmaniensis (strain DSM 17950 / CFBP 7177 / CIP 109463 / NCPPB 4357 / Et1/99): ileS, Isoleucine--tRNA ligase (B2VGR6; by sequence model)
- Escherichia coli (strain 55989 / EAEC): ileS, Isoleucine--tRNA ligase (B7L4E8; by sequence model)
- Escherichia coli (strain ATCC 8739 / DSM 1576 / NBRC 3972 / NCIMB 8545 / WDCM 00012 / Crooks): ileS, Isoleucine--tRNA ligase (B1IRE9; by sequence model)
- Escherichia coli (strain K12 / DH10B): ileS, Isoleucine--tRNA ligase (B1XBF1; by sequence model)
- Escherichia coli (strain K12 / MC4100 / BW2952): ileS, Isoleucine--tRNA ligase (C4ZPV2; by sequence model)
- Escherichia coli (strain SE11): ileS, Isoleucine--tRNA ligase (B6HZ21; by sequence model)
- Escherichia coli (strain SMS-3-5 / SECEC): ileS, Isoleucine--tRNA ligase (B1LFV6; by sequence model)
- Escherichia coli (strain UTI89 / UPEC): ileS, Isoleucine--tRNA ligase (Q1RGH6; by sequence model)
- Escherichia coli O127:H6 (strain E2348/69 / EPEC): ileS, Isoleucine--tRNA ligase (B7UI71; by sequence model)
- Escherichia coli O139:H28 (strain E24377A / ETEC): ileS, Isoleucine--tRNA ligase (A7ZHB5; by sequence model)
- Escherichia coli O157:H7: ileS, Isoleucine--tRNA ligase (Q8XA49; by sequence model)
- Escherichia coli O157:H7 (strain EC4115 / EHEC): ileS, Isoleucine--tRNA ligase (B5YYB8; by sequence model)
- Escherichia coli O17:K52:H18 (strain UMN026 / ExPEC): ileS, Isoleucine--tRNA ligase (B7N7Q0; by sequence model)
- Escherichia coli O1:K1 / APEC: ileS, Isoleucine--tRNA ligase (A1A774; by sequence model)
- Escherichia coli O45:K1 (strain S88 / ExPEC): ileS, Isoleucine--tRNA ligase (B7MAE6; by sequence model)
- Escherichia coli O6:H1 (strain CFT073 / ATCC 700928 / UPEC): ileS, Isoleucine--tRNA ligase (Q8FLB7; by sequence model)
- Escherichia coli O6:K15:H31 (strain 536 / UPEC): ileS, Isoleucine--tRNA ligase (Q0TLW5; by sequence model)
- Escherichia coli O7:K1 (strain IAI39 / ExPEC): ileS, Isoleucine--tRNA ligase (B7NHD0; by sequence model)
- Escherichia coli O8 (strain IAI1): ileS, Isoleucine--tRNA ligase (B7M0C2; by sequence model)
- Escherichia coli O81 (strain ED1a): ileS, Isoleucine--tRNA ligase (B7MNN1; by sequence model)
- Escherichia coli O9:H4 (strain HS): ileS, Isoleucine--tRNA ligase (A7ZVX4; by sequence model)
- Escherichia fergusonii (strain ATCC 35469 / DSM 13698 / CCUG 18766 / IAM 14443 / JCM 21226 / LMG 7866 / NBRC 102419 / NCTC 12128 / CDC 0568-73): ileS, Isoleucine--tRNA ligase (B7LVN2; by sequence model)
- Exiguobacterium artemiae (strain DSM 17290 / CCUG 55495 / CIP 109462 / JCM 13490 / 255-15) (Exiguobacterium sibiricum): ileS, Isoleucine--tRNA ligase (B1YIS7; by sequence model)
- Fervidobacterium nodosum (strain ATCC 35602 / DSM 5306 / Rt17-B1): ileS, Isoleucine--tRNA ligase (A7HMY6; by sequence model)
- Fervidobacterium pennivorans (strain DSM 9078 / Ven5): ileS, Isoleucine--tRNA ligase (Q9XDB4; by sequence model)
- Francisella philomiragia subsp. philomiragia (strain ATCC 25017 / CCUG 19701 / FSC 153 / O#319-036): ileS, Isoleucine--tRNA ligase (B0TZQ5; by sequence model)
- Francisella tularensis subsp. holarctica (strain FTNF002-00 / FTA): ileS, Isoleucine--tRNA ligase (A7NAD2; by sequence model)
- Francisella tularensis subsp. holarctica (strain LVS): ileS, Isoleucine--tRNA ligase (Q2A4Z4; by sequence model)
- Francisella tularensis subsp. holarctica (strain OSU18): ileS, Isoleucine--tRNA ligase (Q0BNB5; by sequence model)
- Francisella tularensis subsp. mediasiatica (strain FSC147): ileS, Isoleucine--tRNA ligase (B2SF88; by sequence model)
- Francisella tularensis subsp. novicida (strain ATCC 15482 / CCUG 33449 / U112): ileS, Isoleucine--tRNA ligase (A0Q529; by sequence model)
- Francisella tularensis subsp. tularensis (strain FSC 198): ileS, Isoleucine--tRNA ligase (Q14HT2; by sequence model)
- Francisella tularensis subsp. tularensis (strain SCHU S4 / Schu 4): ileS, Isoleucine--tRNA ligase (Q5NGD0; by sequence model)
- Francisella tularensis subsp. tularensis (strain WY96-3418): ileS, Isoleucine--tRNA ligase (A4IYP1; by sequence model)
- Fusobacterium nucleatum subsp. nucleatum (strain ATCC 25586 / DSM 15643 / BCRC 10681 / CIP 101130 / JCM 8532 / KCTC 2640 / LMG 13131 / VPI 4355): ileS, Isoleucine--tRNA ligase (Q8RH47; by sequence model)
- Gallus gallus (Chicken): IARS2, Isoleucine--tRNA ligase, mitochondrial (Q5ZKA2; physiological direction left-to-right; by similarity)
- Geobacillus kaustophilus (strain HTA426): ileS, Isoleucine--tRNA ligase (Q5L0V9; by sequence model)
- Geobacillus sp. (strain WCH70): ileS, Isoleucine--tRNA ligase (C5D8P2; by sequence model)
- Geobacillus thermodenitrificans (strain NG80-2): ileS, Isoleucine--tRNA ligase (A4IM25; by sequence model)
- Geobacter sulfurreducens (strain ATCC 51573 / DSM 12127 / PCA): ileS, Isoleucine--tRNA ligase (Q747X9; by sequence model)
- Glaesserella parasuis serovar 5 (strain SH0165) (Haemophilus parasuis): ileS, Isoleucine--tRNA ligase (B8F5E2; by sequence model)
- Gloeobacter violaceus (strain ATCC 29082 / PCC 7421): ileS, Isoleucine--tRNA ligase (Q7NF75; by sequence model)
- Gloeothece citriformis (strain PCC 7424) (Cyanothece sp. (strain PCC 7424)): ileS, Isoleucine--tRNA ligase (B7KFT1; by sequence model)
- Gluconobacter oxydans (strain 621H) (Gluconobacter suboxydans): ileS, Isoleucine--tRNA ligase (Q5FRI6; by sequence model)
- Haemophilus ducreyi (strain 35000HP / ATCC 700724): ileS, Isoleucine--tRNA ligase (Q7VP34; by sequence model)
- Haemophilus influenzae (strain 86-028NP): ileS, Isoleucine--tRNA ligase (Q4QLU5; by sequence model)
- Haemophilus influenzae (strain ATCC 51907 / DSM 11121 / KW20 / Rd): ileS, Isoleucine--tRNA ligase (P43824; by sequence model)
- Haemophilus influenzae (strain PittEE): ileS, Isoleucine--tRNA ligase (A5UDA6; by sequence model)
- Haemophilus influenzae (strain PittGG): ileS, Isoleucine--tRNA ligase (A5UIA3; by sequence model)
- Hahella chejuensis (strain KCTC 2396): ileS, Isoleucine--tRNA ligase (Q2S9T9; by sequence model)
- Halalkalibacterium halodurans (strain ATCC BAA-125 / DSM 18197 / FERM 7344 / JCM 9153 / C-125) (Bacillus halodurans): ileS, Isoleucine--tRNA ligase (Q9K9V0; by sequence model)
- Haloarcula marismortui (strain ATCC 43049 / DSM 3752 / JCM 8966 / VKM B-1809) (Halobacterium marismortui): ileS, Isoleucine--tRNA ligase (Q5UZ84; by sequence model)
- Halobacterium salinarum (strain ATCC 700922 / JCM 11081 / NRC-1) (Halobacterium halobium): ileS, Isoleucine--tRNA ligase (Q9HN97; by sequence model)
- Haloquadratum walsbyi (strain DSM 16790 / HBSQ001): ileS, Isoleucine--tRNA ligase (Q18GW3; by sequence model)
- Halorhodospira halophila (strain DSM 244 / SL1) (Ectothiorhodospira halophila (strain DSM 244 / SL1)): ileS, Isoleucine--tRNA ligase (A1WY38; by sequence model)
- Halothermothrix orenii (strain H 168 / OCM 544 / DSM 9562): ileS, Isoleucine--tRNA ligase (B8CWL4; by sequence model)
- Helicobacter acinonychis (strain Sheeba): ileS, Isoleucine--tRNA ligase (Q17ZG3; by sequence model)
- Helicobacter hepaticus (strain ATCC 51449 / 3B1): ileS, Isoleucine--tRNA ligase (Q7VGX8; by sequence model)
- Helicobacter pylori (strain ATCC 700392 / 26695) (Campylobacter pylori): ileS, Isoleucine--tRNA ligase (P56456; by sequence model)
- Helicobacter pylori (strain DSM 105292 / G27): ileS, Isoleucine--tRNA ligase (B5Z943; by sequence model)
- Helicobacter pylori (strain HPAG1): ileS, Isoleucine--tRNA ligase (Q1CRK7; by sequence model)
- Helicobacter pylori (strain J99 / ATCC 700824) (Campylobacter pylori J99): ileS, Isoleucine--tRNA ligase (Q9ZJJ1; by sequence model)
- Helicobacter pylori (strain P12): ileS, Isoleucine--tRNA ligase (B6JNR5; by sequence model)
- Helicobacter pylori (strain Shi470): ileS, Isoleucine--tRNA ligase (B2UVG2; by sequence model)
- Herminiimonas arsenicoxydans: ileS, Isoleucine--tRNA ligase (A4G3E6; by sequence model)
- Histophilus somni (strain 129Pt) (Haemophilus somnus): ileS, Isoleucine--tRNA ligase (Q0I1V8; by sequence model)
- Histophilus somni (strain 2336) (Haemophilus somnus): ileS, Isoleucine--tRNA ligase (B0UV12; by sequence model)
- Hydrogenobaculum sp. (strain Y04AAS1): ileS, Isoleucine--tRNA ligase (B4U8K1; by sequence model)
- Idiomarina loihiensis (strain ATCC BAA-735 / DSM 15497 / L2-TR): ileS, Isoleucine--tRNA ligase (Q5QZS6; by sequence model)
- Janthinobacterium sp. (strain Marseille) (Minibacterium massiliensis): ileS, Isoleucine--tRNA ligase (A6SW71; by sequence model)
- Klebsiella aerogenes (Enterobacter aerogenes): ileS, Isoleucine--tRNA ligase (P13502)
- Klebsiella variicola (strain 342) (Klebsiella pneumoniae): ileS, Isoleucine--tRNA ligase (B5Y235; by sequence model)
- Kosmotoga olearia (strain ATCC BAA-1733 / DSM 21960 / TBF 19.5.1): ileS, Isoleucine--tRNA ligase (C5CHA1; by sequence model)
- Lacticaseibacillus casei (strain BL23) (Lactobacillus casei): ileS, Isoleucine--tRNA ligase (B3WDZ1; by sequence model)
- Lacticaseibacillus paracasei (strain ATCC 334 / BCRC 17002 / CCUG 31169 / CIP 107868 / KCTC 3260 / NRRL B-441) (Lactobacillus paracasei): ileS, Isoleucine--tRNA ligase (Q039Q9; by sequence model)
- Lactiplantibacillus plantarum (strain ATCC BAA-793 / NCIMB 8826 / WCFS1) (Lactobacillus plantarum): ileS, Isoleucine--tRNA ligase (Q88V89; by sequence model)
- Lactobacillus acidophilus (strain ATCC 700396 / NCK56 / N2 / NCFM): ileS, Isoleucine--tRNA ligase (Q5FKU5; by sequence model)
- Lactobacillus delbrueckii subsp. bulgaricus (strain ATCC 11842 / DSM 20081 / BCRC 10696 / JCM 1002 / NBRC 13953 / NCIMB 11778 / NCTC 12712 / WDCM 00102 / Lb 14): ileS, Isoleucine--tRNA ligase (Q1GAS8; by sequence model)
- Lactobacillus delbrueckii subsp. bulgaricus (strain ATCC BAA-365 / Lb-18): ileS, Isoleucine--tRNA ligase (Q04B65; by sequence model)
- Lactobacillus helveticus (strain DPC 4571): ileS, Isoleucine--tRNA ligase (A8YUP7; by sequence model)
- Lactobacillus johnsonii (strain CNCM I-12250 / La1 / NCC 533): ileS, Isoleucine--tRNA ligase (Q74JX6; by sequence model)
- Lactococcus lactis subsp. lactis (strain IL1403) (Streptococcus lactis): ileS, Isoleucine--tRNA ligase (Q9CEH8; by sequence model)
- Laribacter hongkongensis (strain HLHK9): ileS, Isoleucine--tRNA ligase (C1DCX2; by sequence model)
- Latilactobacillus sakei subsp. sakei (strain 23K) (Lactobacillus sakei subsp. sakei): ileS, Isoleucine--tRNA ligase (Q38XM0; by sequence model)
- Lawsonia intracellularis (strain PHE/MN1-00): ileS, Isoleucine--tRNA ligase (Q1MPH2; by sequence model)
- Legionella pneumophila (strain Corby): ileS, Isoleucine--tRNA ligase (A5IFX5; by sequence model)
- Legionella pneumophila (strain Lens): ileS, Isoleucine--tRNA ligase (Q5WXX1; by sequence model)
- Legionella pneumophila (strain Paris): ileS, Isoleucine--tRNA ligase (Q5X6G6; by sequence model)
- Legionella pneumophila subsp. pneumophila (strain Philadelphia 1 / ATCC 33152 / DSM 7513): ileS, Isoleucine--tRNA ligase (Q5ZWZ6; by sequence model)
- Leifsonia xyli subsp. xyli (strain CTCB07): ileS, Isoleucine--tRNA ligase (Q6AFZ0; by sequence model)
- Leptospira biflexa serovar Patoc (strain Patoc 1 / ATCC 23582 / Paris): ileS, Isoleucine--tRNA ligase (B0STE5; by sequence model)
- Leptospira biflexa serovar Patoc (strain Patoc 1 / Ames): ileS, Isoleucine--tRNA ligase (B0SBW4; by sequence model)
- Leptospira borgpetersenii serovar Hardjo-bovis (strain JB197): ileS, Isoleucine--tRNA ligase (Q04QS6; by sequence model)
- Leptospira borgpetersenii serovar Hardjo-bovis (strain L550): ileS, Isoleucine--tRNA ligase (Q053V3; by sequence model)
- Leptospira interrogans serogroup Icterohaemorrhagiae serovar Lai (strain 56601): ileS, Isoleucine--tRNA ligase (Q8F6I1; by sequence model)
- Leptospira interrogans serogroup Icterohaemorrhagiae serovar copenhageni (strain Fiocruz L1-130): ileS, Isoleucine--tRNA ligase (Q72PR7; by sequence model)
- Levilactobacillus brevis (strain ATCC 367 / BCRC 12310 / CIP 105137 / JCM 1170 / LMG 11437 / NCIMB 947 / NCTC 947) (Lactobacillus brevis): ileS, Isoleucine--tRNA ligase (Q03QI3; by sequence model)
- Ligilactobacillus salivarius (strain UCC118) (Lactobacillus salivarius): ileS, Isoleucine--tRNA ligase (Q1WTA9; by sequence model)
- Limosilactobacillus fermentum (strain NBRC 3956 / LMG 18251) (Lactobacillus fermentum): ileS, Isoleucine--tRNA ligase (B2GB86; by sequence model)
- Limosilactobacillus reuteri subsp. reuteri (strain JCM 1112) (Lactobacillus reuteri): ileS, Isoleucine--tRNA ligase (B2G6L2; by sequence model)
- Listeria innocua serovar 6a (strain ATCC BAA-680 / CLIP 11262): ileS, Isoleucine--tRNA ligase (Q929Z6; by sequence model)
- Listeria monocytogenes serotype 4a (strain HCC23): ileS, Isoleucine--tRNA ligase (B8DBR2; by sequence model)
- Listeria monocytogenes serotype 4b (strain CLIP80459): ileS, Isoleucine--tRNA ligase (C1KWW3; by sequence model)
- Listeria monocytogenes serotype 4b (strain F2365): ileS, Isoleucine--tRNA ligase (Q71Y01; by sequence model)
- Listeria monocytogenes serovar 1/2a (strain ATCC BAA-679 / EGD-e): ileS, Isoleucine--tRNA ligase (Q8Y5N8; by sequence model)
- Listeria welshimeri serovar 6b (strain ATCC 35897 / DSM 20650 / CCUG 15529 / CIP 8149 / NCTC 11857 / SLCC 5334 / V8): ileS, Isoleucine--tRNA ligase (A0AKC5; by sequence model)
- Macaca fascicularis (Crab-eating macaque) (Cynomolgus monkey): IARS2, Isoleucine--tRNA ligase, mitochondrial (Q4R646; physiological direction left-to-right; by similarity)
- Macrococcoides caseolyticum (strain JCSC5402) (Macrococcus caseolyticus): ileS, Isoleucine--tRNA ligase (B9EB60; by sequence model)
- Malacoplasma penetrans (strain HF-2) (Mycoplasma penetrans): ileS, Isoleucine--tRNA ligase (Q8EUN9; by sequence model)
- Mannheimia succiniciproducens (strain KCTC 0769BP / MBEL55E): ileS, Isoleucine--tRNA ligase (Q65RQ2; by sequence model)
- Maridesulfovibrio salexigens (strain ATCC 14822 / DSM 2638 / NCIMB 8403 / VKM B-1763) (Desulfovibrio salexigens): ileS, Isoleucine--tRNA ligase (C6BV89; by sequence model)
